3alpha,7alpha,12alpha-trihydroxy-5beta-cholestan-26-oyl-CoA (cpd40146) in ModelSEED biochemistry

formula C48H76N7O20P3S, charge -4; SMILES CC(CCC[C@@H](C)[C@H]1CC[C@H]2[C@@H]3[C@H](O)C[C@@H]4C[C@H](O)CC[C@]4(C)[C@H]3C[C@H](O)[C@]12C)C(=O)SCCNC(=O)CCNC(=O)[C@H](O)C(C)(C)COP(=O)([O-])OP(=O)([O-])OC[C@H]1O[C@@H](n2cnc3c(N)ncnc32)[C@H](O)[C@@H]1OP(=O)([O-])[O-]; InChIKey MNYDLIUNNOCPHG-TUTZYBGQSA-J

Synonyms: 3'-phosphonatoadenosine 5'-{3-[(3R)-3-hydroxy-2,2-dimethyl-4-oxo-4-{[3-oxo-3-({2-[(3alpha,7alpha,12alpha-trihydroxy-5beta-cholestan-26-oyl)sulfanyl]ethyl}amino)propyl]amino}butyl] diphosphate}; 3,7,12-trihydroxycoprostanoyl-CoA(4-); 3alpha,7alpha,12alpha-trihydroxycoprostanoyl-CoA(4-); THCA-CoA(4-); trihydroxycoprostanoyl-CoA(4-)

ChEBI 63001

Consumed in:
- H2O + 3alpha,7alpha,12alpha-trihydroxy-5beta-cholestan-26-oyl-CoA => Adenosine 3-5-bisphosphate + 2 H+ + 3alpha,7alpha,12alpha-trihydroxy-5beta-cholestan-26-oyl-4'-phosphopantetheine (rxn52873)
- H2O + 3alpha,7alpha,12alpha-trihydroxy-5beta-cholestan-26-oyl-CoA => CoA + H+ + 3alpha,7alpha,12alpha-trihydroxy-5beta-cholestan-26-oate (rxn54761)